Pathway figure: Metabolic regulation of T cell longevity and function in tumor immunotherapy
Paper: Metabolic regulation of T cell longevity and function in tumor immunotherapy. Rigel J. Kishton, et al. Cell Metab. ;26(1):94-109. PMC5543711, F6

Caption: (A) The protocols currently used to prime and expand anti-tumor T cells in vitro can lead to the generation of terminally differentiated effector cells that are unable to mount a robust response in vivo at the tumor site. However, (B) alterations to in vitro expansion protocols that maintain anti-tumor T cells in a state of reduced differentiation may allow for the generation of T cells that have increased fitness to engage in a sustained immune response against tumors in vivo. Adjustments to culturing conditions that have been shown to achieve this in pre-clinical settings include the limitation of anabolic growth pathways including glycolysis, mitochondrial activity and mTORC1 signaling with the glycolytic inhibitor 2-deoxyglucose or the mTORC1 inhibitor rapamycin. Additional interventions include the pharmacological inhibition of Akt activity, the promotion of mitochondrial fusion, and the activation of alternative signaling cascades such as the Wnt pathway that act to maintain T cells in a state of reduced differentiation.
